Organism: Mus musculus
Source: MitoCarta3.0 (Rath et al. 2021, PMID:33174596)
Further genes annotated only to more specific terms: 1119

Members (21):
Adck1, Adck5, Aldh1a7, Arf5, Cebpzos, Cry1, Dnajc28, Hint3, Hpdl, Hsdl1, Lyrm1, Lyrm9, Mtfr1l, Oxld1, Pick1, Pxmp4, Pyurf, Sdr39u1, Snd1, Spata19, Tstd3

Mitochondrial pathway: MitoCarta3.0 mitochondrial proteome
Child terms with annotated genes: Mitochondrial inner membrane (354); OXPHOS (168); Metabolism (464); Mitochondrial matrix (529); Protein import, sorting and homeostasis (88); Mitochondrial central dogma (230); Small molecule transport (85); Signaling (47); Mitochondrial dynamics and surveillance (102); Mitochondrial membrane (37); Mitochondrial outer membrane (110); Mitochondrial intermembrane space (53); Mitochondrial MOM  (2); Mitochondrial  IMS (1); Mitochondrial  Matrix (1)
